DTMP biosynthesis via salvage pathway in Salmonella arizonae (strain ATCC BAA-731 / CDC346-86 / RSK2980)

Class: Pyrimidine metabolism

Sub-pathway: dTMP from thymine
Step 1 of 2: Thymidine phosphorylase, gene deoA (SARI_03010), UniProt A9MRA6, EC 2.4.2.4
  thymidine + phosphate = 2-deoxy-alpha-D-ribose 1-phosphate + thymine [RHEA:16037]
  Function: The enzymes which catalyze the reversible phosphorolysis of pyrimidine nucleosides are involved in the degradation of these compounds and in their utilization as carbon and energy sources, or in the rescue of pyrimidine bases for nucleotide synthesis.
  Evidence for the pathway: by sequence model
